Relations of Homo sapiens RNF19A in Comparative Toxicogenomics Database, through Pathway Commons
Gene-to-gene relations here were derived automatically, often by joining two papers through a shared chemical. They need not mean that one gene acts on the other.

RNF19A has its expression controlled by PPARA [PMID 19710929]; TGFB1 [PMID 30165855].
RNF19A has its state changed by AQP7 [PMID 11972053, 32406909]; AQP9 [PMID 11972053, 19341753, 32406909]; AS3MT [PMID 28537708, 32406909]; CTSL [PMID 23968587, 32406909]; GSTO1 [PMID 16930657, 32406909]; PNP [PMID 12928150, 19248796, 32406909]; SLCO1B1 [PMID 16479312, 32406909].
RNF19A is affected by (-)-epigallocatechin 3-gallate [PMID 22079256]; 17beta-estradiol [PMID 30165855]; Arsenic [PMID 25304211]; CGP 52608 [PMID 28238834]; CH-223191 [PMID 28655636]; Enterolactone [PMID 19167446]; FR900359 [PMID 37730182]; Silver [PMID 26014281]; aflatoxin B1 [PMID 27153756]; amiodarone [PMID 19774075]; arsenite(3-) [PMID 32406909]; benzo[a]pyrene [PMID 20064835, 22178795, 27901495, 30157460]; benzo[a]pyrene diol epoxide I [PMID 26238291]; benzo[e]pyrene [PMID 30157460]; bisphenol A [PMID 29275510]; cadmium atom [PMID 35301059]; calcitriol [PMID 16002434, 21592394]; copper(II) sulfate [PMID 19549813]; coumestrol [PMID 19167446]; cyclosporin A [PMID 20106945, 27989131]; dicrotophos [PMID 28302478]; formaldehyde [PMID 20655997]; geraniol [PMID 27683099]; leflunomide [PMID 28988120]; methapyrilene [PMID 30157460].
RNF19A is affected by methyl methanesulfonate [PMID 23649840]; methylmercury chloride [PMID 28001369]; pirinixic acid [PMID 19710929]; potassium chromate [PMID 22079256]; silicon dioxide [PMID 25895662]; testosterone [PMID 21592394]; torcetrapib [PMID 23228038]; urethane [PMID 28818685]; valproic acid [PMID 25979313, 29154799].
RNF19A is in a complex with G3BP1; RORA.